SynGO synapse annotation of Ptk2b
GO-CAM causal activity model. Organism: Mus musculus.
Rationale: Fig.3: "Pyk2 localization and dendritic spine density and morphology in Pyk2-deficient mice" - "Pyk2 immunofluorescence in the neuropil was punctate and appeared to surround MAP2-positive dendritic processes (Fig. 3a). Some Pyk2-positive puncta co-localized with PSD-95-positive puncta, identifying them as PSDs (Fig. 3b)." - "We then examined Pyk2 immunoreactivity by electron microscopy. Pyk2-positive immunogold particles were found in both presynaptic elements and dendritic spines (Fig. 3c and Supplementary Fig. 3a). Pyk2 was enriched in asymmetric (presumably excitatory) synapses as compared to symmetric (presumably inhibitory) synapses (Supplementary Fig. 3a-d).". Experimental description: - "Mice were anaesthetized (pentobarbital, 60 mg kg-1 i.p.) and intracardially perfused ..."

Annotated activities:
1. activity of Ptk2b [confocal microscopy, electron microscopy, immunodetection assay: PMID 28555636]
   occurs in: postsynaptic density, intracellular component (part of glutamatergic synapse (part of hippocampal formation)) [PMID 28555636]

Gene products: Ptk2b